Tretinoin (part 1 of 15)
Homo sapiens, Comparative Toxicogenomics Database, MeSH D014212

Tretinoin results in decreased expression of mRNA:
- AAAS, PRXL2C, AAMDC, AAR2, AARS1, AASDH, ABCA2, ABCD3, ABCF2, ABHD14B, ABI2, ABLIM1, ACAD11, ACADSB, ACBD6, ACBD7, ACD, ACER2, ACO1, ACOT7, ACSM3, ACTA2, ACTR3C, ACTR6, ACVR2B, ACYP1, ADAM22, ADAMTS18, ADAMTS7, ADCK1, COQ8A, ADH5, ADSL, AEN, AFF3, AFG2A, AFG3L2, AFMID, AGAP1, AGAP3, AGBL5, AGK, AGO2, AGPAT4, AGPAT5, AHCTF1, AHCY, AHCYL1, AHDC1, AHI1, AK9, AKAP1, AKAP19, AKR1B1, ALDH18A1, ALDH2, ALDH5A1, ALDH6A1, ALDH9A1, ALG10, ALG14, ALG1L2, ALG8, ALG9, ALKBH1, ALKBH8, AMACR, AMFR, AMIGO1, AMMECR1L, ANAPC1, ANAPC5, ANAPC7, ANGEL2, ANGPT1, ANKH, ANKLE2, ANKRD13B, ANKRD13C-DT, ANKRD16, ANKRD18B, ANKRD19P, ANKRD23, ANKRD26, ANKRD27, ANKRD36, ANKRD36B, ANKRD40, ANKRD46, ANO10, ANPEP, ANTXR1, ANXA8, AP1AR, AP2B1, AP3M2, APCDD1, APLF, APOBEC3B, APOO, APTX, ARHGAP11B, ARHGAP23, ARHGEF17, ARK2C, ARL14EP, ARL3, ARMC1, ARMC2, ARMC6, ARMC9, ARPC5L, ARSK, ART3, ARV1, ASNS, ASNSD1, ASPM, ASTE1, INTS13, ATAD5, ATE1, ATF3, ATIC, ATL2, ATMIN, ATP13A2, ATP1B1, ATP1B3, DMAC2L, ATP6V1C2, ATP6V1E2, ATP7B, ATP8B2, ATXN10, ATXN2, AUNIP, AURKA, AUTS2, AVEN, AZIN2, B3GALNT2, B3GALT6, B4GALT2, B4GALT3, B4GAT1, B9D1, BACE1, BAG2, BAIAP2 (PMID 33167477)
- BANF1, BBS5, BBS7, BCAS2, BCDIN3D, BCKDHB, BCL2L10, BCR, BDH1, BDH2, BEND3, BEND6, BIVM, BLM, BLOC1S5-TXNDC5, BLOC1S6, BMS1, BOLA3, BPHL, BRD1, BRD8, BRD9, BRIP1, BRIX1, BRPF1, BTF3, BUB1B, BUB3, C10orf88, C10orf90, C11orf24, MYG1, C12orf43, NOPCHAP1, C12orf75, C16orf46, C17orf75, CATSPERE, RHEX, C1orf54, C1QTNF3-AMACR, C21orf58, CFAP298, C2CD5, C4orf46, C5, C5orf22, C5orf34, MTRES1, CYREN, C8orf33, C8orf88, CA5A, CA5B, CA8, CACNB4, CACYBP, CAD, CALML4, CALU, CAMK2N1, CAMLG, CAPN2, CAPRIN2, CARM1, CARMIL1, CARS1, CASKIN2, CBFA2T3, CBFB, CBR3, CBX1, CCDC112, CCDC127, CCDC134, CCDC138, CCDC14, CCDC150, CCDC169, CCDC18, CCDC25, CCDC34, CCDC38, CCDC43, CCDC50, CCDC6, CCDC7, CCDC77, CCDC92, CCM2, CCNB1, CCNJL, CCNQ, CCNY, CCP110, CCSAP, CCT2, CCT3, CCT4, CCT5, CCT6A, CCT7, CD151, CD163L1, CD320, CD3D, CD79B, CD99, CDC14B, CDC23, CDC25A, CDC25B, CDC25C, CDC42BPA, CDC42BPB, CDCA2, CDCA5, CDIN1, CDK2AP1, CDK4, CDK5RAP1, XTBD1, CDPF1, CDR2, CECR2, HDHD5, CELSR1, CELSR2, CENPA, CENPE, CENPF, CENPI, CENPK, CENPL, CENPM, CENPN, CENPO, CENPT, CEP120, CEP152, CEP290, CEP41, CEP57, CEP57L1, CEP70, CEP83, CEP95, CEP97, CERS2, CFAP20 (PMID 33167477)
- CFAP36, CFAP44, CFAP69, CFAP97, CFAP97D1, CGRRF1, CHAC2, CHAF1B, CHCHD3, CHD4, CHMP7, CHPT1, CHRAC1, CHRNA5, CHST10, CHST11, CHST4, CHTF18, CIAPIN1, CIB2, CIBAR1, CISD2, CITED1, CIZ1, CKAP2, CKS1B, CLBA1, CLCN2, CLCN5, CLEC2D, CLIC4, CLIP2, CLN6, CLNS1A, CLPTM1L, CLSPN, CLSTN1, IFT38, CLUH, CLYBL, CMPK1, CMSS1, CNIH1, CNIH3, CNNM3, COA7, COCH, COG2, COL27A1, COMMD2, COMMD6, COPRS, COPS3, COPS4, COPS7B, COQ7, COX11, COX18, CPA6, CPAP, CPLANE1, CPSF3, CPSF4, CPSF7, CPT1A, CPXM1, CREBZF, CRNDE, CRTAP, CRY1, CRYGS, CRYL1, CRYZ, CS, CSNK1E, CSNK2A2, CSPP1, CST7, CSTF3, CSTPP1, CT45A1, CT45A10, CT45A5, CTDP1, CTDSPL2, CTH, CTHRC1, CTPS2, CTSW, CTTN, CUTA, CXXC1, CYB5R5, CYFIP1, CYP20A1, CYP2R1, CYTH3, CZIB, DAB2IP, DALRD3, DAP3, DARS2, DBF4, DBN1, DCAF16, DCAF17, DCAF4, DCAKD, DCBLD2, DCLRE1B, DCPH1, DCTD, DCTN2, DCUN1D2, DCUN1D4, DCUN1D5, DCXR, DDHD1, DDHD2, DDX1, DDX11, DDX19B, DDX20, DDX31, DDX50, DEAF1, DENND11, DENND2C, DENND5B, DEPDC1, DEPDC1B, DEPDC4, DEPTOR, DES, DFFA, DFFB, PJVK, DGKD, DGKE, DGKH, DHFR, DHPS, DHRS11, DHRS12, DHRS13, DHRS4, DHRS4L1, DHRS4L2, DHTKD1, DHX33 (PMID 33167477)
- DHX40, DHX57, DIAPH1, DIAPH3, UTP25, DIMT1, DIS3L, DLAT, DLG1, DLG4, DLG5, DLGAP4, DLGAP5, DLX4, DMAC2, DMC1, DMGDH, DMWD, DNA2, DNAH14, DNAJA3, DNAJB5, DNAJC1, DNAJC11, DNAJC19, DNAJC24, DNASE2, DNM1, DOCK6, DOCK7, DPH6, DPH7, DRC8, DROSHA, DSCC1, DSG2, DSN1, DTD1, DTD2, DTL, DTNB, DTWD1, DTYMK, DUS1L, DUSP10, DUSP12, DUSP14, DUSP3, DUT, DYM, DYNC2LI1, DYNLT2B, DYRK3, E2F6, EARS2, EBF3, EBF4, EBPL, ECHDC1, ECT2, EEFSEC, EEIG2, EFEMP2, EFHC2, EGR4, EHMT2, EID2, EIF1AX, EIF2B3, EIF2D, EIF2S2, EIF3D, EIF3E, EIF3F, EIF3H, EIF3I, EIF3J, EIF3L, EIF3M, EIF4ENIF1, ELFN1, ELL3, ELMO1, ELMOD2, ELP2, ELP5, EME1, EMG1, EMID1, ENKD1, ENOPH1, ENTREP3, EOGT, EPB41, EPB41L1, EPB41L2, EPB41L5, EPCAM, EPDR1, EPHB1, EPHB4, EPHX1, EPM2A, EPRS1, EPS8, ERCC2, ERCC3, ERCC6L, ERF, ERFE, ERGIC1, ERGIC3, ERI1, ERO1B, ESCO2, ESD, ESF1, ESYT1, ETHE1, ETV4, EXO1, EXOG, EXOSC10, EXOSC6, EXOSC8, EXPH5, FAAP100, FAF1, FAHD2A, FAHD2B, FAIM, FAM111A, FAM117B, SIRAL1, NIBAN2, TIMCC, FAM156A, FAM161A, ATPSCKMT, ABRAXAS1, TASOR2, FAM20B, MIMS2, FAM217B, FAM229B, FAM234B, FAM241A, FAM27E3, FAM30A, SHLD2 (PMID 33167477)
- FAM3C, FAM3C2P, FAM43A, TENT5C, FAM53B, DIPK1A, DIPK1B, RUMY1, RUMY2, RUMY3, RUMY4, SACK1D, FAM86B2, TSLIG3A, TSLIG3B, FAN1, FANCA, FANCB, FANCC, FANCD2, FANCI, FARP2, FARSB, FBL, FBRSL1, FBXL14, FBXL4, FBXO15, FBXO16, FBH1, FBXO22, FBXO31, FBXO43, FBXO48, FBXO5, FBXW8, FCHSD2, FDX1, FDXACB1, FERMT1, FEZ2, FFAR4, FIGNL1, FIRRM, FKBP4, FKBP9, FLRT3, FLT3, FLVCR2, FMNL2, FNBP1L, FNTB, FOCAD, CEP20, FOSL1, FOXJ3, FOXK1, FOXK2, FOXM1, FOXN4, FOXO1, FRA10AC1, FSTL4, FTO, FTSJ1, FXN, FZD1, G3BP1, GAB2, GABPB1, GABRD, GAL3ST2, GALK1, GARNL3, GARRE1, CASTOR3P, CASTOR2, GBGT1, GCFC2, GCLC, GCLM, GCSH, GDF11, GDI2, GEMIN5, GFM1, GGCT, GINS4, GIT1, GJC1, GKAP1, GLB1L2, GLIS2, GLO1, GLP1R, GLRX2, GLRX3, GLRX5, GLT8D1, GLUD1, GMCL1, GMPS, GNA12, GNAL, GNB5, GNG12, GNG7, GNL1, GNL2, GNPDA2, GOLM1, GORASP2, GOT2, GPALPP1, GPAM, GPATCH11, GPD1L, GPHN, GPN1, GPN3, GPR135, GPR146, GPR153, GPR155, GPR157, GPR3, GPT2, GPX4, TAMALIN, GRHPR, GRPEL2, GRSF1, GSDMB, HASPIN, GSPT1, GSS, GSTCD, GSTM1, GSTM2, GSTM4, GTF2F2, GTF2H4, GTF2IRD1, GTF3C3, GTF3C4, GTPBP4, GTPBP8, GUF1, GXYLT2, H1-2 (PMID 33167477)
- H1-5, H3C10, H3C11, H3C15, H3C4, H3C7, H3C8, H4C3, H4C5, H4C8, HACD1, HACD2, HACD3, HACL1, HADH, HARS1, HAUS6, HBS1L, HDAC2, HDHD2, HEATR1, HEATR3, HEBP1, HELLS, HEMK2, HENMT1, HES1, HGSNAT, HHIP, HIBADH, HIBCH, HINT1, H2AC13, H3C2, H4C1, H2AC21, HLTF, HMBS, HMGA1, HMGA2, HMGB3, HMGN3, HMGN5, HMGXB4, HMMR, HNRNPA1L2, HOMER1, HOOK3, HOXA11, HOXB9, HOXB-AS3, HOXC10, HOXC8, HP1BP3, HPS4, HROB, HS2ST1, HS3ST3A1, HS3ST3B1, HS6ST1, HSDL1, HSF1, HSF2, HSF2BP, HSPA13, HSPA14, HSPA4, HSPA9, HSPG2, HTRA2, HUNK, HVCN1, HYKK, HYLS1, IARS1, IARS2, IBSP, ICA1L, CILK1, ICMT, ICOSLG, IDE, IDH2, IER3IP1, IFT122, IFT172, IFT46, IFT52, IFT56, IFT70A, IFT74, IFT80, IFT81, IGF2BP2, ELP1, IKZF3, IL17RA, IL23R, ILF2, IMMP2L, IMPACT, IMPDH2, INCENP, ING2, ING5, INPP5A, INTS10, INTS12, INTS14, INTS15, INTS2, INTS7, INTS9, IPO13, IPO9, IQCH, IQGAP2, IRAK1BP1, IRF2BP1, IRX5, ISCU, ITFG2, ITGB1BP1, ITGB3BP, ITM2C, ITPRIPL1, JADE3, JMY, JOSD1, JPT1, KANSL1L, KARS1, KATNA1, KATNAL1, KBTBD6, KCNMB3, KCNN2, KCNQ5, KCTD15, KCTD21-AS1, KCTD6, POGLUT3, KDELR3, KDM2B, KDM7A, KDM8, KDSR, KHDRBS1, KIAA0586, KIAA1143 (PMID 33167477)
- KIAA1328, KIAA1549, KICS2, KIF11, KIF14, KIF15, KIF18A, KIF18B, KIFBP, KIF20A, KIF20B, KIF23, KIF24, KIF4A, KIF9, KIFAP3, KIFC1, KLHDC2, KLHDC4, KLRA1P, KMT5A, KNL1, KNSTRN, KNTC1, KPNA3, KPTN, KRIT1, KRT18, L3HYPDH, LANCL1, LARP1B, LARS2, LAS1L, LCLAT1, LCN6, LDAF1, LDHB, LDLRAP1, LEKR1, LEO1, LEPROTL1, LETM1, LGALSL, LHFPL6, LHX6, LHX9, LIAS, LIN52, LIN7C, LIN9, LINC00173, LINC01219, LINC02910, LIX1L, LLGL1, LMAN1, LNX2, LPCAT4, LRP5, LRP6, LRPPRC, LRRC27, LRRC28, LRRC40, LRRC42, LRRC58, LRRC75B, LRRC8B, LRRC8C, LRRC8D, LRRCC1, LSG1, LSM14B, LSM8, LUC7L3, LYPD6, LYPD6B, LYRM4, LYRM7, LYSET, LZTFL1, LZTS2, MACROH2A2, MAD2L2, MAGED1, MALSU1, MALT1, MAN1C1, MAP2K5, MAP3K1, MAP3K15, MAP3K6, MAP4, MAP4K4, MAP7D3, MAPDA, MAPK6, MAPK9, MAPT, MARCHF9, MARCKSL1, MARK4, MARS2, MARVELD1, MAST2, MATK, MAZ, MBD3L5, MBOAT2, MBP, MBTD1, MCCC2, MCM3AP-AS1, MCM6, MCM8, MCM9, MCMBP, MCUR1, MDC1, ME1, MEAF6, MED1, MEF2D, MELK, MEN1, MEST, METAP1, METAP1D, METAP2, METTL2A, METTL2B, METTL3, MFGE8, MFHAS1, MFSD6, MGA, MGME1, MGST3, MIB1, MICAL3, MID1, MIER3, RIOX2, MINPP1, MIPEP, MKRN2, MKS1, MLC1, MLH3, MLLT11 (PMID 33167477)
- MLST8, MMGT1, MMS19, MMS22L, MNS1, MOCS2, MON1A, MPC1, MPHOSPH10, MPHOSPH6, PALS2, MPRIP, MPST, MPV17L2, MPZL1, MRE11, MREG, MROH8, MRPL18, MRPL37, MRPL39, MRPL4, MRPL45, MRPL48, MRPL9, MRPS17, MRPS21, MRPS27, MRPS34, MRPS9, MRTO4, MS4A5, MSANTD2, MSANTD3-TMEFF1, MSH2, MTA3, MTARC1, MTARC2, MTBP, MTCH2, MTERF3, MTERF4, MTFR2, MTHFD1, MTIF2, MTMR2, MTMR4, MTNAP1, MTO1, MTPAP, MTR, MTSS2, MTUS1, MXD3, MXRA7, MYH10, MYL6B, MYO18B, MYO1B, MYO1D, MYO9A, MZT1, MZT2B, N4BP2, EEF1AKMT1, NAA15, NAA50, NAAA, NADK2, NAF1, NARS2, NAT10, NBPF1, NCAM1, NCAPD2, NCAPD3, NCAPG, NCAPG2, NCAPH, NCAPH2, NCK2, NCR3LG1, NCS1, NDC1, NDC80, NDRG3, NDUFA10, NDUFAF4, NDUFAF6, NDUFB6, NDUFB9, NEDD1, NEDD4L, NEIL3, NEK1, NEK2, NEK4, NEK5, NEMP2, NEO1, NET1, NFIX, NFX1, NHEJ1, NHERF2, NHSL1, NIF3L1, NIP7, NIPA1, NISCH, NKD2, NLE1, NLN, NME4, NMT2, NOA1, NOB1, NOG, NOL10, NOL11, NONO, NOP14, NOP58, NPAS1, NPHP3, NPHP3-ACAD11, NPHP4, NPIPA2, NPIPA3, NPIPA5, NPIPA7, NPIPA8, NPM3, NPW, NQO1, NR1D1, NR2C1, NRROS, NRSN2, NRSN2-AS1, NSMCE4A, NSUN6, NT5C3B, NT5DC1, NT5DC2, NT5DC3, NT5DC4, NT5M, NTAQ1, NTNG2 (PMID 33167477)
- NTPCR, NUDC, NUDT15, NUDT5, NUDT6, NUDT8, NUF2, NUP107, NUP133, NUP155, NUP160, NUP188, NUP205, NUP35, NUP37, NUP43, NUP58, NUP85, NUP88, OAF, OBSCN-AS1, OCLN, ODF2, OGDHL, OGFOD1, OIP5, OLA1, OR8J1, OR9A2, ORAI1, LTO1, ORC3, ORC6, OSBPL1A, OSBPL3, OSBPL5, OSGEPL1, OSTC, OTUD6B, OTUD7A, OVGP1, P2RX7, PABPC1L, PABPC4, PACRGL, PAFAH1B3, PAK1IP1, PALB2, PALM, PANK1, PAQR3, PARD3, PARN, PARP1, PARP16, PARP3, PARPBP, PBK, PBX3, PCBD1, PCBD2, PCBP3, PCBP4, PCCA, PCCB, PCGF6, PCID2, PCM1, PCMTD2, PCNT, PCNX4, PCYOX1, PDCD11, PDCD2, PDCD2L, PDCL3, PDE4A, PDE4D, PDIK1L, PDP1, PDP2, PDS5A, PDS5B, PEA15, PEBP1, PEPD, PER3, PERM1, PEX1, PEX3, PFAS, PFDN4, PGAM5, PGAP1, PGBD1, PGBD4, PGM3, PGRMC2, PHAX, PHF14, PHF2, PHF6, PHGDH, PHKA1, PHLPP2, PHYH, PIAS2, PIAS3, PIDD1, PIERCE2, PIGH, PIGM, PIGW, PIGX, PIH1D2, PIK3C2B, PIK3CA, PITRM1, PITX1, PJA1, PKIG, PKMYT1, PLAC8L1, PLCH1, PLEKHG4, PLEKHG5, PLEKHH1, PLEKHH2, PLPP5, PLXNA1, PM20D2, PMPCA, PMS1, PNMA1, POC1A, POFUT3, POGK, POLB, POLD2, POLDIP2, POLE, POLH, POLR1A, POLR1E, POLR1G, POLR2D, POLR3B, POLR3C, POLR3E, POP7 (PMID 33167477)
- POPDC1, POPDC3, PORCN, POU6F1, PPA2, PPIL3, PPIL4, PPM1L, PPP1CC, PPP2R3C, PPP2R5D, PPP4R1, PRC1, PRC1-AS1, PRDM15, PRDX3, PRDX6, PRELID2, PRELID3A, PREPL, PRICKLE1, PRIM1, PRIM2, PRIMPOL, PRKAG2, PRKAR2A, PRKCI, PRKD3, PRKRA, PRMT3, PRMT5, PRMT6, PRODH, PRPF39, PRPS2, PRR11, PRR3, PRRC1, PRRC2B, PRRT1, PRSS12, PRSS57, PRUNE1, PSMC3, PSMC3IP, PSMC5, PSMD14, PSMD8, PSMD9, PSME4, PSMF1, PSMG1, PSMG3, PSPH, PSTK, PTCD2, PTDSS2, PTER, PTGFRN, PTGR1, PTGR2, PTK7, PTMS, PTPDC1, PTPMT1, PTPN13, PTPN14, PTPRCAP, PTRHD1, PTTG1, PUS10, PUS7L, PWP1, PWP2, PWWP2A, PXMP2, PXYLP1, PYCR1, QDPR, QSOX2, QTRT1, R3HDM1, RAB11A, RAB15, RAB23, RAB33B, RAB38, RAB3IP, RAB6B, RABEPK, RACGAP1, RAD1, RAD17, RAD18, RAD51AP1, RAD51B, RAD51C, RAD54L, RAD54L2, RAD9B, RALA, RAMP2, RANBP2, RANGAP1, RANGRF, RAP1GDS1, RAPH1, RASAL2, RASGRF1, RASL11A, RAVER2, RBFOX2, RBL1, RBM28, RBM3, RBM45, RCAN3, RCBTB1, RCC2, RCN1, RCN2, RCOR2, RDH10, RDM1, RDX, RET, REXO2, REXO4, RFC1, RFC4, RFESD, RFK, RFPL2, RFWD3, RFX8, RFXAP, RGS12, RGS5, RHEBL1, RHNO1, RHOBTB2, RHPN2, RIMKLB, RINT1, RIOK1, RITA1, RLIG1, CARMIL2, RMDN2, RMI1 (PMID 33167477)
- RMI2, RMND1, RNASEH1, RNASEH2A, RNASEH2B, RNF125, RNF126, RNF130, RNF187, RNF214, RNPS1, ROBO2, RPA1, RPAIN, RPAP1, RPGRIP1L, RPL10A, RPL14, RPL21, RPL24, RPL27, RPL35A, RPL5, RPL6, RPL7, RPL7A, RPL7L1, RPLP0, RPP30, RPRD1A, RPS12, RPS16, RPS25, RPS27A, RPS5, RPS6KA5, RPUSD3, RPUSD4, RRM1, RRP1, RSL1D1, RSU1, RTCA, RTF1, RTKN2, RTN4R, RTRAF, RUFY3, RUVBL1, RWDD4, S100A10, S100A13, S1PR2, SAAL1, SAE1, SAMD1, SAMM50, SANBR, SAP30L, SARS1, SASS6, SATB2, SBDS, SCML2, SDAD1, ENTR1, SDHA, SEC22C, SELENOI, SEMA6C, SENP1, SENP2, SENP5, SEPHS1, SELENON, SEPTIN10, SEPTIN6, SEPTIN7, SEPTIN8, SERAC1, SERF1A, SERP1, SERPINE2, SERPINH1, SET, SETD1A, SETD4, SETD7, SETD9, SETMAR, SF3A2, SF3B6, SFT2D3, SGMS1, SGO1, SGO2, SH2D4A, SH3PXD2A, SHCBP1, SHMT2, SIAH2, SIGMAR1, SIMC1, SIPA1L3, SKA2, SKA3, SKI, SLAIN1, SLC12A2, SLC16A10, SLC16A14, SLC16A2, SLC16A7, SLC1A4, SLC20A2, SLC22A15, SLC25A29, SLC25A32, SLC25A6, SLC27A4, SLC27A5, SLC29A4, SLC2A4RG, SLC35A3, SLC35A4, SLC35B4, SLC35D1, SLC35D4, SLC35E3, SLC35G2, SLC37A3, SLC37A4, SLC38A5, SLC39A10, SLC39A11, SLC39A14, SLC41A1, SLC43A1, SLC66A2, SLC7A6, SLC9A6, SLC9B2, SMAD5, SMAGP, SMARCA4, SMARCB1, SMARCD1, SMARCD3, SMARCE1, SMC1A (PMID 33167477)
- SMC1B, SMC2, SMC6, SMIM10, SMIM11, SMIM13, SMIM19, SMIM8, SMYD2, SMYD4, SNAPC1, SNRNP48, SNRPF, SNUPN, SOAT1, SOBP, SOCS7, SOHLH2, SORD, SOX18, SOX4, SPACA9, SPAG5, SPAG9, SPARC, SPATA2, SPATA7, SPC24, SPDL1, SPECC1L, SPICE1, SPIN1, SPIN4, SPINDOC, SPIRE1, SPMIP4, SPNS3, SPOUT1, SPR, SPRED3, SPRTN, SPRY4, SPRYD7, SPSB1, SPTAN1, SPTBN1, SPTSSA, SRD5A1, SRD5A3, SRP72, SRPRB, SRR, SRSF12, SSBP3, SSR3, SSRP1, SSX1, SSX2IP, ST13, STAG3L4, STAR, STARD9, STAT5A, STIL, STK25, STK26, STK3, STK32B, STK39, STMN3, STOX1, STPG1, STRADB, STRAP, STX2, STXBP1, SUDS3, SUGT1, SULT1A1, SULT1A2, SUN1, SUPT16H, SUPT3H, SUPV3L1, SUV39H1, SUV39H2, SWI5, TACC2, TADA2A, TAF4, TAF5, TAF6, TANGO6, TARS1, TARS3, TBC1D14, TBC1D15, TBC1D19, TBC1D20, TBC1D24, TBC1D31, TBC1D3P1-DHX40P1, TBCA, TBCB, TBCCD1, TBCD, TBCE, TBP, TBX1, TCAF1, TCAIM, TCEA1, TCERG1, TCF20, TCF3, TCHP, TCTN1, TCTN2, TCTN3, TDP1, TEKT4P2, TEX10, TFAM, TGFB1I1, TGFBRAP1, TGIF2, TGS1, THAP10, THAP11, THAP12, THAP4, THG1L, THOC3, THOC5, THOP1, THRA, TICRR, TIMELESS, TIMM21, TIMM44, TIMM50, TIMM9, TIPARP, TMA16, TMEFF1, TMEM106B, TMEM116, TMEM117, TMEM120B, TMEM177 (PMID 33167477)
- TMEM18, TMEM181, TMEM184B, TMEM185B, TMEM201, TMEM209, TMEM216, TMEM231, TMEM242, TMEM267, TMEM272, TMEM38A, TMEM39B, TMEM41A, RXYLT1, TMEM67, TMEM68, TMEM9, TMTC4, TMX4, TNFRSF21, TNFRSF25, TNFRSF4, TNPO1, TNRC18, TOMM20, TOMM22, TOMM34, TOMM5, TOMM70, TOPORS, TP53I11, TPCN1, TRAF7, TRAIP, TRAM2, TRAP1, TRH, TRIAP1, TRIM16, TRIM16L, TRIM24, TRIM28, TRIM37, TRIM65, TRIP10, TRIP13, TRIT1, TRMT10C, TRMT13, TRMT2B, RO60, TRPC1, TRUB1, TSC1, TSEN2, TSGA10, TSKU, TSPAN2, TSR3, TSTD2, TTC19, TTC23, TTC7B, TTC8, TTF2, TTI1, TTK, TTL, TTLL5, TUBA8, TUBB4B, TUBB6, TUBE1, TUBG1, TUBGCP5, TULP4, POLR1F, TWSG1, TXLNG, TXNDC16, TXNDC5, TXNRD3, TYW3, UACA, UAP1, UBA2, UBA5, UBALD1, UBASH3B, UBE2G1, UBE2G2, UBE2K, UBE2Q2, UBE2T, UBE2V2, UBIAD1, UBL7, UBR3, UBR7, UBTD2, UBXN2A, UCHL1, UFSP2, UGGT2, UHRF1, UHRF2, ULBP1, ULK3, ULK4, UMPS, UNC5B, UQCC6, URB1, URB2, URI1, URM1, USE1, USO1, USP10, USP11, USP12, USP14, USP2, USP21, USP36, USP39, USP45, USP46, USP48, USP5, USP54, USP6NL, UTP11, UTP14A, UTP18, UTP4, UTP6, VAMP1, VANGL1, VDAC2, VKORC1L1, VLDLR, VMA21, WARS2, WASF1, BUD23, WDCP, WDPCP, WDR19 (PMID 33167477)
- WDR27, WDR3, WDR31, WDR35, WDR36, WDR5, WDR59, WDR75, WDR76, WDR77, DNAAF10, WFDC2, NSD2, WLS, WNT10B, GET1, WRN, WWC3, WWOX, XBP1, XIRP1, XPA, XPNPEP3, XRCC1, XRCC2, XXYLT1, XYLB, XYLT1, YAE1, YARS1, YBEY, YBX3, YDJC, YLPM1, YPEL1, ZBED4, ZBTB12, ZBTB2, ZBTB39, ZBTB40, ZBTB44, ZBTB46, ZBTB8A, ZC3H14, ZC3H8, ZC3HAV1L, ZCCHC14, ZDHHC14, ZDHHC8, ZDHHC9, ZFAND1, ZFAND2B, ZFP3, ZFR, ZGRF1, ZHX1, ZHX3, ZMYM1, ZMYM2, ZMYND11, ZMYND19, ZBTB35, ZNF146, ZNF16, ZNF219, ZNF253, ZNF275, ZNF277, ZNF280C, ZNF282, ZNF286A, ZNF331, ZNF343, ZNF367, ZNF397, ZNF445, ZNF511, ZNF512B, ZNF514, ZNF566, ZNF570, ZNF605, ZNF618, ZNF620, ZNF623, ZNF644, ZNF649, ZNF662, ZNF664, ZNF681, ZNF682, ZNF706, ZNF724, ZNF738, ZNF749, ZNF770, ZNF774, ZNF8, ZNF853, ZNHIT6, ZNRF1, ZRANB3, ZSCAN2, ZSCAN31, ZSCAN5A, ZW10, ZWINT, ZXDC, ZZZ3 (PMID 33167477)
- A1BG, AARSD1, LMTK1, ABCA12, ACACA, ACAT2, ACOT11, ACSF3, ACTG1, ACTN2, ADAMTS4, ADAMTSL2, ADAT2, ADCY1, ADCY7, ADGRA2, ADGRE5, ADI1, ADORA2B, ADRB2, AFAP1, AGMAT, AGTR1, AHR, AHSG, AIMP2, AK5, ALDH1L2, ALDH4A1, ALDOC, ALKBH2, AMOTL1, ANKRD28, ANKS6, ANO3, APBB2, APOE, AQP10, AQP3, ARC, ARHGAP22, ARHGAP25, ARHGDIA, ARHGEF16, ARHGEF28, ARRB2, ARRDC2, ARSJ, ASB9, ASCL1, ASPHD1, ASTN2, ATF5, ATP11A, ATP23, ATP2A3, BAHCC1, BAK1, BAMBI, BANK1, BAZ1A, BCAT2, BCL2L13, BCORL1, BCRP2, BCS1L, BEGAIN, BFSP1, BICD1, BID, BIRC3, BMAL1, BMP7, BOLA2, BOP1, BORA, BRSK2, BTNL2, BUB1, BYSL, BZW2, C1QL1, MISO1, C9orf40, CABLES1, CABYR, CACNB1, CAMK2B, CAMKV, CARD9, CASP6, CBLN2, CC2D2A, CCDC3, CCDC88C, CCDC9, CD247, CDC20, CDC42, CDCA8, CDH1, CDH24, CENPP, CENPV, CEP44, CEP55, CEP78, CGNL1, CGREF1, CHCHD2, CHD3, CHDH, CHRM2, CHRM3, CHST15, CKAP2L, CKMT1A, CMTM7, CNIH4, CNTN1, CNTN4, CNTNAP4, COL16A1, COL18A1, COL1A1, COL1A2, COL4A1, COL6A6, COMTD1, CPB1, CPLX3, CPPED1, CRACR2A, CRYBA2, CRYBB2, CRYBG2, CTSC, CUZD1, CX3CL1, CXCR4, CYC1, CYGB, CYRIB, DAND5, DAPK1, DBH, DBNDD1, DBNDD2, DCAF13, DDAH1 (PMID 23724009)
- DDC, DEF8, DERL1, DESI1, DGAT2, DHCR7, DHODH, DKK1, DLG3, DLL3, DMAC1, DMD, DNAJC12, DOK4, DPH2, DPT, DRAXIN, DRC10, DUSP26, DUSP5P1, DYDC2, DYNC2I2, E2F1, E2F2, E2F5, E2F8, EAF2, ECE2, ECHDC3, ECPAS, EDNRA, EEF1B2P5, EEF2KMT, EFHD2, EFNA1, EFNA4, EFNB1, EGFLAM, ELAC2, ELAVL1, ELF4, ELN, EMC9, ENOSF1, EP400P1, EPHA8, ERBB4, ERICH3, EXOSC2, EXOSC5, EXOSC7, EYA1, EZR, F13A1, FAM110D, FAM120A2P, FAM162A, FAM27B, FAM81A, FAM86B1, FAM86C1P, FAM86EP, FAR2, FBP1, FBXO8, FDFT1, FGD2, FGL1, FHIT, FIZ1, FLAD1, FLRT1, FOXN3-AS1, FOXRED2, FRAS1, FRAT2, FREM1, NCS1, FSD1, FUOM, FUT1, FUZ, GADD45G, GATD1, GBF1, GCAT, GDPD5, GEMIN6, GJA1, GLCCI1, GLT1D1, GMPPA, GNB4, GNG11, GNL3, GPATCH1, GPC3, GPRC5C, GRB14, GRID1, GRM8, GRWD1, GSC, GUCA1B, GUCY1A1, GUCY1B1, HDDC2, HK2, HOOK1, HPDL, HR, HRH3, HS6ST2, HSD17B1, HSD17B10, HSD17B7, HSPA12A, HSPA4L, HSPA5, HTR1E, ICA1, IDS, IFIT2, IFRD2, IGF2, IGFBP7, IGSF21, IKBKB, IL13RA2, IL15, IL17RB, IL20RA, IMP4, IMPDH1, INF2, INSL3, INSM2, IPO4, IQCE, IQCK, IRF6, IRS1, ISL1, ISOC1, ITGB1BP2, ITPR1, JMJD4, JSRP1, KCNG1, KCNJ12 (PMID 23724009)
- KCNJ2, KCNJ8, KCNK1, KCNK5, KCNMA1, KCNN1, KCNQ1, KIF21B, KIT, KLHL35, KTN1-AS1, LAMA1, LAMP5, LAPTM4B, LARS1, LAT2, LCE3B, LDHA, LDHC, LDLRAD4, LINC01003, LINC01547, LINC01619, LINGO2, LMO1, LMO4, LMO7, LOX, LPAR2, LPCAT2, LRCH1, LRFN2, LRP4, LRRC17, LRRC34, LRRC75A, LRRK1, LRRN1, LRRTM1, LUM, LYAR, LYPD1, LYSMD2, MACROD1, MAOA, MAPK4, MARCHF11, MBNL3, MCTP2, ME3, MEF2C, MEGF6, MEIOB, MELTF, MESP1, METTL1, METTL21A, METTL8, MFAP4, MFNG, MGLL, MICAL2, MINDY4, MIOS, MIR9-1HG, MLLT3, MLPH, MMAB, MMP25, MOSMO, MPP3, MRAP2, MRPL11, MRPL15, MRPL23, MRPL3, MRPL52, MRPS10, MRPS2, MRRF, MSI2, MSX2, MTFR1, MTHFD1L, MTHFD2, MTHFR, MXRA8, MYO15A, MYO5B, MYO5C, NANOS3, NANS, ASPNAT, NCBP1, NECTIN1, NEDD8, NELL1, NETO2, NEURL1, NEUROG2, NFKBIA, NFS1, NHS, NIBAN1, NOC2L, NOC3L, NOL4L, NOP53, NOS2, NOX3, NPY, NR2C2AP, NRP1, NSG1, NSUN7, NTMT1, NTRK1, NUAK1, NUDT4, NUP62CL, NXPH1, OGFRL1, OR52A1, OR7E13P, OR7E156P, OR7E24, OR7E47P, OR7E5P, OR7H2P, OR8B8, OTOR, OXCT1, OXCT2, OXGR1, OXNAD1, P2RX5, PACSIN1, PC, PCOLCE2, PDE2A, PDE4B, PDE7A, PDGFRL, PDSS1, PEMT, PHF19, PHLDA1, PHOX2B, PIF1, PIK3R3 (PMID 23724009)
- PIMREG, PLAC1, PLAU, PLCXD3, PLD5, PLD6, PLEKHA7, PLEKHG4B, PLIN5, PLP2, PLPP2, PLPP3, PLPPR4, PNMT, PNO1, PODXL, POLR1B, POLR2H, POLR3D, PON2, PPA1, PPFIBP1, PPIF, PPP1R14A, PPP2R2D, PPRC1, PRDM11, PRKAR1B, PRKCD, PRKCQ-AS1, PRRX2, PRTFDC1, PSD3, PTPRD, PTPRT, PTTG3P, PTX3, PWWP2B, RAB32, RAB33A, RABGAP1L, RAC3, RAI14, RANBP1, RARRES2, RASL11B, RASSF2, RBBP8, RCL1, REEP4, RERG, RFTN1, RGP1, RGS10, RGS20, RHBDF2, RIMKLA, ROBO3, RPF2, RPH3A, RPL13, RPS14, RPS15A, RPS3, RPSA, RPSA2, RRP12, RRP15, RRP1B, RRP7BP, RSPH1, RTTN, SAPCD2, SBSPON, SCARB1, SCLY, SCML1, SCML4, SDC1, SDC2, SDK1, SELENOO, SEMA3C, SEMA6A, SERINC2, SERPINA5, SERPINF1, SRSF1, SFXN2, SGTB, SH2D5, SH3BP2, SH3D19, SHISA3, SIN3B, SLC19A1, SLC25A10, SLC25A19, SLC25A33, SLC27A2, SLC27A6, SLC29A1, SLC2A1, SLC30A10, SLC35F2, SLC35F3, SLC38A1, SLC39A3, SLC39A8, SLC44A3, SLC4A1, SLC66A1LP, SLC6A15, SLCO4A1, SLIT1, SLITRK6, SLX9, SMIM22, SMKR1, SMPD3, SNHG15, SNRPA, SNX10, SNX22, SNX5, SOX12, SOX13, SPINT2, SPNS2, SPOCK1, SPRY2, SPRYD4, SPTB, SPTBN2, SPTSSB, SREBF2, SSBP1, STC2, STEAP1, STEAP3, STOML2, SULF2, SURF6, SYBU, SYK, SYNCRIP, SYNE3, SYNGR2, SYNM, SYT13 (PMID 23724009)
- SYT3, SYTL1, TBC1D4, FASTKD4, TBXAS1, TEAD4, TESC, TFAP2B, TFAP4, TFB2M, TFPI2, TG, THSD7A, TIMM13, TJP2, TLE1, TLN2, TMEM100, TMEM108, TMEM229A, TMEM237, TMEM45B, TMEM64, TMEM97, TNC, TNFAIP6, TNNI3, TNNT2, TOM1L1, TOX, TPD52, TPI1, TPM3, TRARG1, TRIM14, TRMT1, TRMU, TSPAN19, TSPAN33, TSPAN8, TST, TTC39A, TTC39C, TTLL12, TTTY12, TUBA1C, TUBA4A, TUBB4A, TUNAR, TWNK, TYRP1, UBE2N, UBXN8, UCP2, UGGT1, UGT2B17, UNC5A, UNC5D, UTRN, VIP, WASF2, WDHD1, WDR12, WDR4, WDR74, WNT10A, XK, YIF1B, ZBED10P, ZBTB47, ZDHHC11, ZFP64, ZFYVE9, ZNF239, ZNF385B, ZNF385D, ZNF469, ZNF473, ZNF503, ZNF556, ZNF695, ZNF764, ZNF876P, ZNRD2, ZP3, ZSWIM7, ZYG11A (PMID 23724009)
- ABCC4, ABRAXAS1, ACACB, ACP1, ACTN3, ADA2, ADAM23, ADAMTS6, ADGRG1, ADGRL1, ADM, AIF1L, AK4, ALDH1A3, ALDH7A1, ALPK2, ALPL, AMIGO2, AMPH, ANAPC10, ANK2, ANKS1B, ANOS1, ANP32A, ANXA5, AP1S2, AP4S1, AP5Z1, AR, ARAP3, ARF1, ARFGEF3, ARGLU1, ARHGAP18, ARHGAP36, ARHGEF4, ARHGEF9, ARPP19, ASMTL, ASPH, ASPHD2, ASTN1, ATCAY, ATP1A2, ATP5MC2, B3GAT1, B3GAT2, BACC1, BASP1, BEND4, BET1, BEX1, BOC, BPTF, BST2, C12orf57, C1orf21, C1orf226, C1QBP, C3orf70, C6orf141, CA11, CACNA1A, CADM2, CALB1, CAMK1D, CAMKMT, CAMTA1, CAPN6, CASZ1, CAV1, CAVIN4, CBX2, CCBE1, CCDC136, CCDC152, CCDC160, CCDC177, CCDC186, CCDC88A, CCNYL1, CD200, CDC27, CDC7, CDH10, CDH11, CDH6, CDH9, CDK14, CDKN3, CDON, CELF2, CELF5, CELSR3, CENPH, CENPQ, CENPU, CENPW, CEP68, CEP76, CFAP263, CFAP68, CHAF1A, CHEK1, CHGA, CHML, CHST7, CITED2, CKS2, CLCN4, CLDN11, CLGN, CLMN, CLTRN, CLU, CMAS, CNKSR2, CNKSR3, CNTN6, CNTNAP2, COIL, COL11A1, COL4A6, COL5A1, COL9A1, COLGALT2, COMMD10, COPS8, CPNE2, CPNE4, CPS1, CPT1C, CRABP1, CREB5, CRMP1, CSPG5, CSRP2, CSTF2T, CTNNBIP1, CTSV, CTTNBP2, CXCL11, CXCL14, DAB1, DAZL, DCT, DDIT4, DDIT4L, DDR1, DDT (PMID 21934132)
- DDX25, DDX59, DENND1A, DGKI, DGLUCY, DGUOK, DHRS2, DLL1, DNER, DPH5, DPPA4, DPYSL3, EDNRB, EEF1A1, EFNA5, EFS, EHBP1, EIF5A, EIF5A2, ELK4, ELP4, EML1, ENAH, ENC1, ENO1, ENY2, EPB41L4A-AS1, EPHA3, EPHA4, EPHA7, EPOP, ERBB2, ESRG, EXOSC3, EYA4, FABP7, FAM111B, FAM124A, FAM131B, ZBED8, FAM216A, FBN1, FERMT2, FEZF2, FGD4, FGF2, FGF8, FGFBP3, FH, FHL1, FHOD3, FIGN, FILIP1, FJX1, FKBP1B, FOXG1, FRY, FRZB, FST, FUT8, FUT9, FZD2, FZD3, FZD5, FZD7, G2E3, GABBR1, GABRB3, GABRP, GAD1, GALNT12, GAREM1, GAS1, GDAP1, GFPT2, GIN1, GINS3, GLDC, GLI2, GLIS3, GLUL, GNAS, GNPNAT1, GON7, GPATCH4, GPM6B, GPR19, GPRASP3, GPRC5B, GREB1L, GREM1, GRIA1, GRIA3, GRM3, GTF2H2, GYG2, H2AC6, H2BC12, H2BC12L, H2BC5, H2BC6, H2BC9, HAS2, HAS3, HAUS1, HDAC9, HDLBP, HECTD2, HES5, HESX1, HIKESHI, HIP1, HNRNPC, HPRT1, HS3ST1, HSPB1, HTATSF1, HTR2C, IER5, IFIT1, IFT25, IFT57, IGDCC4, IGFBP5, IGFBPL1, IGLON5, IGSF1, IMMP1L, IMPA2, INA, IRX1, JADE1, JCAD, JPH1, JPH3, JPH4, KAT7, KCNB1, KCNC1, KCNH5, KCNJ13, KCNK12, KCNQ2, KCNQ4, KDR, KIAA1958, KIF1A, KIF26A, KIF5C, KIZ (PMID 21934132)
- KLF13, KLHDC7A, KLHDC8A, KLHL12, KLHL23, KLHL7, L1TD1, LACTB2, LARP7, LCTL, LDLRAD3, LFNG, LGI1, LHX2, LIN28A, LINGO1, LIX1, LMO2, LMO3, LPAR1, LPAR3, LPAR4, LRAT, LRIG1, LRP8, LRRC3B, LRRN3, LSAMP, LSM2, LSM5, LSM6, LYN, LZTS1, MAB21L2, MAD2L1, MAF, MAGI1, MAP1B, MAP2, MAP2K6, MAP4K5, MAP6, MAPK10, MAPKAPK5-AS1, MARCHF1, MATR3, MCM4, MCUB, MDFIC, ME2, MED30, METTL5, MFAP3L, MGST1, MIAT, MLLT10, MN1, MOB3B, MORN2, MRPL42, MRPL50, MT1X, MTCL1, MTCL3, MYLK, MYO10, NANOS1, NAP1L2, NASP, NAV1, NAV3, NCALD, NCAN, NDUFA3, NDUFAF2, NEGR1, NELL2, NFE2L3, NIFK, NIPBL, NIPSNAP1, NLGN3, NNAT, NOTCH1, NOX4, NPR1, NPTX2, NPY2R, NRARP, NRCAM, NRG1, NRXN2, NTF3, NTM, NUDT1, NUDT7, NUP54, OAZ2, ODAD2, OLFM1, OLFM3, OLFML2A, OPRK1, ORC1, ORC5, OSBPL8, OTX2, PAGR1, PAIP2, PAK3, PALLD, PALS2, PAMR1, PAPLN, PAPPA, PAQR8, PAX6, PAX7, PCDH18, PCYT1B, PDE9A, PDHA1, PDLIM2, PGBD5, PIP5K1B, PIPOX, PKDCC, PLAT, PLCXD1, PLEKHA5, PLP1, PLPBP, PLTP, PLXNC1, PMEL, PMP22, PNMA2, POLR3G, POU3F1, POU5F1B, POU5F1P3, POU5F1P4, PPM1B, PPM1E, PPP1R1A, PPP4R4, PRDM16, PREX1, PRR16, PRRT2 (PMID 21934132)
- PRSS23, PRUNE2, PSIP1, PSMG4, PTGIS, PTN, PTPRN2, PTPRS, PTPRZ1, PUS7, QKI, RAB39B, RAD54B, RAI2, RAP2B, RASGRP1, RAX, RBFOX1, RBM24, RBM34, RBPMS, RGMA, RGS17, RHOH, RIDA, RIMS3, RIPOR2, RIT1, RMST, RND2, RNF135, RNF175, RNF182, RNF213, ROBO1, RORB, RPA3, RPE, RPL23, RPL36A, RPL39L, RPP40, RSL24D1, RTN1, S100A4, S1PR3, SALL2, SALL3, SALL4, SART3, SCD5, SCG3, SCN1A, SCRG1, SDC3, SEC11C, SEH1L, SEL1L3, SEMA6D, SERTAD4, SERTAD4-AS1, SFR1, SFRP1, SFRP2, SH3BP4, SHANK2, SHISA6, SIN3A, SIPA1L2, SIX3, SIX6, SKIDA1, SLC1A1, SLC1A2, SLC1A6, SLC25A43, SLC35F1, SLC66A3, SLC6A8, SLC7A11, SLIRP, SLITRK1, SLITRK5, SMC3, SMCO4, SMIM20, SMOC1, SMYD3, SNAI2, SNORD104, SNRPD1, SORBS2, SOX1, SOX2, SOX2-OT, SOX3, SOX5, SOX6, SP4, SP8, SPARCL1, SPATA13, SPC25, SREK1IP1, SSBP2, SSTR2, ST6GALNAC5, ST8SIA4, STK33, STON1, STRIP2, STYX, SULF1, SWAP70, SYNGR3, SYT1, SYT11, TAF1A, TAF4B, TAF9B, TAFA5, TATDN1, TBL1X, TCEAL2, TCF4, TCF7L2, TCFL5, TDRD7, TENM3, TEX15, TGFBI, THAP9, THNSL1, THRAP3, THY1, TIMM8A, TIPIN, TLE4, TMEM131L, TMEM132B, TMEM14B, TMEM163, TMEM167A, TMEM230, TMEM255A, TMEM35A, TMEM45A, TMEM70, TMEM74, TMSB15A (PMID 21934132)
- TMTC1, TNFAIP8, TNFRSF11A, TNFRSF11B, TNNT1, TOX3, TPBG, TPGS2, TPM2, TRA2B, TRAF5, TRIM2, TRIM22, TRIM36, TRIM59, TRPM3, TRPM8, TSPAN5, TTYH1, TTYH2, TXN, UBE2C, UBE2F, UBE2QL1, UBE3D, UCHL5, UNG, USP44, USP49, VAT1L, VGLL3, VRTN, VSNL1, WASF3, WDR89, WIPF1, WNK3, WNT5B, YEATS4, YTHDC1, YWHAH, TSLIG1, ZCCHC10, ZCCHC24, ZCCHC7, ZEB1, ZEB2, ZFP36L1, ZFP42, ZFR2, ZIC1, ZIC2, ZIC3, ZIC5, ZMYM6, ZNF22, ZNF280B, ZNF423, ZNF521, ZNF551, ZNF589, ZNF608, ZNF616, ZNF658, ZNF660, ZNF670, ZNF788P, ZNF814, ZNF826P, ZNF850, ZNF883, ZWILCH (PMID 21934132)
- ACAN, ACVRL1, ADNP2, AGPS, AHNAK, AKAP9, ALMS1, AMD1, ANKRD17, APC, ARL4C, ATP13A3, ATP1A3, ATP2B1, ATP6V0A2, ATP6V1A, ATRX, ATXN7L3B, AZIN1, BCAT1, BCL11A, BCL7A, BCLAF1, BLMH, BLTP1, BRCA1, BRCA2, BRD3, CAPRIN1, CBX3, CCDC93, CCNF, CCNG1, CD44, CD69, CDC6, CDK8, CEBPG, CELF1, CEP135, CGB3, CHKA, CLCNKA, COL11A2, CTIF, CTNNAL1, CUL1, DAAM1, DDX18, DDX21, DDX51, DST, DVL1, EDRF1, EEF1E1, EIF2A, EIF2S3, EIF3A, EIF4A2, EIF4B, EPX, ERCC8, EVX1, FAT1, FBN2, FGFR1, FKBP5, FYN, GADD45A, GALK2, GATA2, GATC, GFPT1, GLOD4, GLUD2, GNAQ, GNG4, GOLGA8A, GRINA, H1-3, HIPK1, HIRA, HMGCS1, HNRNPA3P1, HSP90AB1, HSP90B1, ICE1, IGFBP2, IGKV1OR2-118, IKZF1, ILF3, IPO5, ITGA4, ITPR3, JAK1, KCNAB2, KDM5B, KIF2A, KLF10, KLF9, LAMC1, LMNB1, LPIN1, LRBA, LSM14A, MACIR, MAPK14, MAT2A, SAXO6, MDN1, MED21, MFAP3, MORC2, MSH6, MTA1, MTMR6, N4BP2L2, NAP1L1, NCBP2, NCK1, NCOA6, NEMP1, NFE2L2, NFYB, NPIPA1, NR2F2, NUDT21, NUTF2, ODC1, OGA, OGT, ORC2, PAK2, PALM2AKAP2, PANK3, PAPOLA, PCMT1, PCNA, PDHX, PHYHIP, PIK3CB, PIKFYVE, PITPNB, PKP4, PLK4, PNN, PPAT, PPFIA1, PPP1CB, PPP2R1B (PMID 15498508)
- PRKACB, PRKDC, PRNP, PRPS1, PRRC2C, PTPRF, PUM1, RAB1A, RAB3GAP1, RAB4A, RAB5A, RAB6A, RABGGTB, RAD50, RBBP4, RCC1, RELA, REV3L, RFC5, RGS16, RHBDD3, RIF1, RMND5A, RNMT, RPS6KA3, RPS6KB1, RRM2, RTEL1, RUNX1, RUNX2, SACS, SAP30, SCAMP1, SCCPDH, SCD, SEC16A, SEC31A, SEPTIN11, SERBP1, SERINC5, SERPINB10, SERPINB2, SFPQ, SKP2, SLC16A1, SLC26A2, SMAD2, SMAD4, SMARCC1, SMC4, SMC5, SNRNP200, SOD3, SON, SPINK2, SRI, SRSF10, SRSF3, SS18, SSR1, STAT5B, STX16, STX1A, SZRD1, TBC1D5, TBKBP1, TDRD3, TFDP1, TFDP2, TGIF1, TIMM17A, TM9SF4, TMBIM6, TMPO, TOP1, TOP2A, TOP2B, TPR, TRIM25, TRIM33, TRIO, TROAP, TRRAP, TSPYL4, TTC3, TULP3, TYRO3, USP13, USP9X, UTP20, VDAC1P3, VIM, VRK2, WEE1, WNK1, XPOT, YKT6, YWHAZ, ZBTB16, ZNF148, ZNF263, ZNF267 (PMID 15498508)
- ADRA2C, ALPP, ANO2, ANXA1, ASCL2, ASIC1, ATP6V1B1, BAIAP2L2, BBOX1, C11orf86, C17orf58, CALHM2, CAPS, CCDC78, CDCA7, CFD, CLIC3, COL13A1, CORO1A, CPA4, CRYAB, DEPDC7, DOK7, EFEMP1, ELAPOR1, EPHB6, FA2H, FAM131A, FAM78A, FGFR3, FZD4, GAL, GNAZ, INHBB, INPP5D, KAZALD1, KREMEN2, KRT32, LAD1, LRFN4, LRRC47, LY6D, LY6K, LYPD3, MAFB, MAL, MROH6, NPR3, NR4A1, PDGFA, PGM5, PHLDA2, PLEC, PLXND1, PRR7, PRSS2, REEP1, S100A14, S100A16, SAMD11, SCGB1D1, SCGB1D2, SCGB2A2, SLC2A10, SLC67A1, SMIM1, SNAI1, SPHK1, SPON2, SRARP, ST8SIA6-AS1, STOM, TBATA, TGFB3, THBD, TNS4, TRIB3, TRIM29, TRIM47, TRNP1, TSPAN4, UAP1L1, VIPR1, ZDHHC23 (PMID 23830798)
- ASF1B, ATAD2, AURKB, CDCA3, CDT1, DDX39A, DEGS1, FUS, GINS2, GTSE1, H2AX, HJURP, HMGB2, IFI44, INHBC, KIF22, KIF2C, LAPTM5, LIG1, MAGOH, MCM10, MCM2, MCM5, MCM7, MKI67, MPHOSPH9, MRPL24, NRGN, NUSAP1, PEG10, PLK1, PML, PPP1R3C, PSAT1, RFC2, SKA1, SLC43A3, TCOF1, TK1, TPX2, TYMS, UBE2S, USP1, USP18 (PMID 16249480)
